Kinetic measurements of one enzymatic reaction
Bacillus subtilis: enzyme, glnA (P12425). Source: A feedback-resistant mutant of Bacillus subtilis glutamine synthetase with pleiotropic defects in nitrogen-regulated gene expression (PMID 16055443).
  forward direction

Reaction: L-Glutamine + Glutamine synthetase <-> Enzyme-ligand complex (SABIO-RK)